MNXR171701: reaction in the MetaNetX namespace

Reaction: UDP + rebaudioside D + H(+) = UDP-alpha-D-glucose + rebaudioside E
Mass and charge balanced.
Compounds:
- UDP (MNXM1102128; chebi:58223), C9H11N2O12P2, charge -3, SMILES O=C1C=CN([C@@H]2O[C@H](COP(=O)([O-])OP(=O)([O-])[O-])[C@@H](O)[C@H]2O)C(=O)N1
- rebaudioside D (MNXM130257; chebi:145022), C50H80O28, charge 0, SMILES C=C1C[C@@]23CC[C@H]4[C@@](C)(CCC[C@@]4(C)C(=O)O[C@@H]4O[C@H](CO)[C@@H](O)[C@H](O)[C@H]4O[C@@H]4O[C@H](CO)[C@@H](O)[C@H](O)[C@H]4O)[C@@H]2CC[C@]1(O[C@@H]1O[C@H](CO)[C@@H](O)[C@H](O[C@@H]2O[C@H](CO)[C@@H](O)[C@H](O)[C@H]2O)[C@H]1O[C@@H]1O[C@H](CO)[C@@H](O)[C@H](O)[C@H]1O)C3
- H(+) (MNXM1; mnx:PROTON), H, charge 1, SMILES [H+]
- UDP-alpha-D-glucose (MNXM1364019; chebi:58885), C15H22N2O17P2, charge -2, SMILES O=C1C=CN([C@@H]2O[C@H](COP(=O)([O-])OP(=O)([O-])O[C@H]3O[C@H](CO)[C@@H](O)[C@H](O)[C@H]3O)[C@@H](O)[C@H]2O)C(=O)N1
- rebaudioside E (MNXM747816; chebi:145018), C44H70O23, charge 0, SMILES C=C1C[C@@]23CC[C@H]4[C@@](C)(CCC[C@@]4(C)C(=O)O[C@@H]4O[C@H](CO)[C@@H](O)[C@H](O)[C@H]4O[C@@H]4O[C@H](CO)[C@@H](O)[C@H](O)[C@H]4O)[C@@H]2CC[C@]1(O[C@@H]1O[C@H](CO)[C@@H](O)[C@H](O)[C@H]1O[C@@H]1O[C@H](CO)[C@@H](O)[C@H](O)[C@H]1O)C3

The same reaction in each source database:
- Rhea 61772: rebaudioside E + UDP-alpha-D-glucose = rebaudioside D + UDP + H(+)
